a holo-[D-glutamyl-carrier protein] (cpd48712) in ModelSEED biochemistry

formula C14H26N3O8PR2S, charge 0; SMILES *[NH2+][C@@H](COP(=O)([O-])OCC(C)(C)[C@@H](O)C(=O)NCCC(=O)NCCS)C(*)=O

MetaCyc D-Glutamyl-Carrier-Proteins

Formed in:
- a D-alanyl-[SulM alanyl-carrier protein domain] + a D-glutamyl-[D-glutamyl-carrier protein] <=> H+ + a holo-[D-glutamyl-carrier protein] + a D-glutamyl-gamma-D-alanyl-[SulM alanyl-carrier protein domain] (rxn57680)
Consumed in:
- (D-glutamyl)adenylate + a holo-[D-glutamyl-carrier protein] <=> AMP + H+ + a D-glutamyl-[D-glutamyl-carrier protein] (rxn57742)
- ATP + D-Glutamate + a holo-[D-glutamyl-carrier protein] <=> PPi + AMP + a D-glutamyl-[D-glutamyl-carrier protein] (rxn58290)